SRSF5: pathway-derived functional interactions
Reactome functional interaction network. Organism: Homo sapiens.

- SRSF5 acts on [catalysis, same complex, shared input] ACIN1, AQR, BCAS2, BUD13, BUD31, C9ORF78, CACTIN, CASC3, CCAR1, CCDC12, CDC40, CDC5L, CHERP, CRNKL1, CTNNBL1, CWC15, CWC22, CWC25, CWC27, DDX41, DDX42, DDX46, DHX16, DHX35, DHX38, DHX8, DNAJC8, EIF4A3, FAM32A, FAM50A, GPATCH1, GPKOW, HSPA8, ISY1, LENG1, MAGOH, MAGOHB, MFAP1, NKAP, NSRP1, NXF1, NXF2, NXT1, PHF5A, PLRG1, PNN, PPIE, PPIG, PPIL1, PPIL2, PPIL3, PPIL4, PPP1R8, PPWD1, PRCC, PRKRIP1, PRPF18, PRPF19, PRPF38A, PUF60, RBM17, RBM22, RBM5, RBM8A, RBMX2, RNF113A, RNPS1, SAP18, SDE2, SF3A1, SF3A2, SF3A3, SF3B1, SF3B2, SF3B3, SF3B4, SF3B5, SF3B6, SLU7, SMNDC1, SNIP1, SNRPA1, SNRPB2, SNRPN, SNW1, STEEP1, SYF2, TCERG1, U2SURP, UBL5, UPF3B, WBP4, WDR70, XAB2, YJU2, ZMAT2, ZNF830.
- SRSF5 acts on [catalysis, shared input] CWF19L2, GCFC2, TFIP11.
- SRSF5 acts on and is acted on by [catalysis, same complex, shared input] DHX15, PQBP1, SNRPB, SNRPD1, SNRPD2, SNRPD3, SNRPE, SNRPF, SNRPG, WBP11.
- SRSF5 is acted on by [activation, shared input] AAAS, NDC1, NUP107, NUP133, NUP153, NUP155, NUP160, NUP188, NUP205, NUP210, NUP214, NUP35, NUP37, NUP42, NUP43, NUP50, NUP54, NUP58, NUP62, NUP85, NUP88, NUP93, NUP98, POM121, POM121C, RAE1, RANBP2, SEC13, SEH1L, TPR.
- SRSF5 is acted on by [catalysis, same complex, shared input] CLP1, CPSF6, CPSF7, NUDT21, PCF11.
- SRSF5 is functionally linked, without direction, to [same complex, shared input] ALYREF, CHTOP, DDX23, DDX39A, DDX39B, DDX5, DHX9, EFTUD2, GTF2F1, GTF2F2, HTATSF1, IK, LSM2, LSM3, LSM4, LSM5, LSM6, LSM7, LSM8, LUC7L3, MTREX, NCBP1, NCBP2, POLDIP3, POLR2A, POLR2B, POLR2C, POLR2D, POLR2E, POLR2F, POLR2G, POLR2H, POLR2I, POLR2J, POLR2K, POLR2L, PPIH, PRP4K, PRPF3, PRPF31, PRPF4, PRPF40A, PRPF6, PRPF8, RBM25, RBM39, RBM42, RBM7, SARNP, SART1, SF1, SMU1, SNRNP200, SNRNP27, SNRNP40, SNRNP70, SNRPA, SNRPC, SNU13, SRRM1, SRRM2, SRRT, SUGP1, THOC1, THOC2, THOC3, THOC5, THOC6, THOC7, TXNL4A, U2AF1, U2AF1L4, U2AF2, USP39, ZC3H11A.
- SRSF5 is functionally linked, without direction, to [same complex] CD2BP2, CPSF1, CPSF2, CPSF3, CPSF4, CSTF1, CSTF2, CSTF2T, CSTF3, ELAVL1, ELAVL2, FIP1L1, FUS, HNRNPA0, HNRNPA1, HNRNPA2B1, HNRNPA3, HNRNPC, HNRNPD, HNRNPF, HNRNPH1, HNRNPH2, HNRNPK, HNRNPL, HNRNPM, HNRNPR, HNRNPU, HNRNPUL1, PABPN1, PAPOLA, PCBP1, PCBP2, PTBP1, RBMX, SRSF1, SRSF11, SRSF2, SRSF3, SRSF4, SRSF6, SRSF7, SRSF9, SYMPK, WDR33, YBX1.